Data on one enzyme class from the literature (BRENDA) (part 4 of 7)
Reaction: Specific cleavage of Arg-/-Val bond in plasminogen to form plasmin

Bayliss, M.A.; Venn, R.F.; Edgington, A.M.; Webster, R.; Walker, D.K. Determination of a potent urokinase-type plasminogen activator, UK-356,202, in plasma at pg/mL levels using column-switching HPLC and fluorescence detection (2009), J. Chromatogr. B, 877, 121-126.
Organisms: Homo sapiens
Activators (+): UK-356202 (rapid, sensitive and selective method for detection in human plasma)
Source tissue: blood plasma
Application: pharmacology (rapid, sensitive and selective method for detection of uPA activator UK-356202 in human plasma using column-switching HPLC and fluorescence detection. The limit of detection is 20 pg/ml, and the method is linear over a 100-fold concentration range)

Karthikeyan, C.; Moorthy, N.S.; Trivedi, P. QSAR study of substituted 2-pyridinyl guanidines as selective urokinase-type plasminogen activator (uPA) inhibitors (2009), J. Enzyme Inhib. Med. Chem., 24, 6-13.
Organisms: Homo sapiens
Inhibitors (-): quantitative structure-activity relationship analysis of substituted 2-pyridinyl guanidines as selective inhibitors using QuaSAR descriptors of molecular modeling software MOE. uPA inhibitory activity of core-substitued 2-pyridinyl guanidines is influenced by their molecular shape, molecular flexibility and halogen atoms in the molecule. uPA inhibitory activity of 2-(5-chloropyridin-2-yl) guanidines with bulky substituents in position 3 is dependent on molecular lipophilicity, number of double bonds and spatial orientation of bulky substituents in the molecule

Gueler, F.; Rong, S.; Mengel, M.; Park, J.K.; Kiyan, J.; Kirsch, T.; Dumler, I.; Haller, H.; Shushakova, N. Renal urokinase-type plasminogen activator (uPA) receptor but not uPA deficiency strongly attenuates ischemia reperfusion injury and acute kidney allograft rejection (2008), J. Immunol., 181, 1179-1189.
Organisms: Mus musculus
Source tissue: kidney (in mice model for kidney ischemia reperfusion injury, deficiency for uPA receptor, but not uPA protects from ischemia reperfusion injury. In the allogenic kidney transplant model, uPA receptor but not uPA deficiency of the allograft causes superior recipient survival and strongly attenuates loss of renal function)
Application: medicine (in mice model for kidney ischemia reperfusion injury, deficiency for uPA receptor, but not uPA protects from ischemia reperfusion injury. In the allogenic kidney transplant model, uPA receptor but not uPA deficiency of the allograft causes superior recipient survival and strongly attenuates loss of renal function. uPA receptor-deficient allografts show reduced generation of reactive oxygen species and apoptosis. Neutrophil and monocyte/macrophage infiltration is strongly attenuated and up-regulation of the adhesion molecule ICAM-1 is completely abrogated in uPA receptor-deficient allografts)

Frederickson, M.; Callaghan, O.; Chessari, G.; Congreve, M.; Cowan, S.R.; Matthews, J.E.; McMenamin, R.; Smith, D.M.; Vinkovic, M.; Wallis, N.G. Fragment-based discovery of mexiletine derivatives as orally bioavailable inhibitors of urokinase-type plasminogen activator (2008), J. Med. Chem., 51, 183-186.
Organisms: Rattus norvegicus
Inhibitors (-): 4-(2-aminoethoxy)-N-(3-chloro-2-ethoxy-5-piperidin-1-ylphenyl)-3,5-dimethylbenzamide (inhibitor with moderate clearance level, high volume of distribution, and long half-life of 7.5 hours. More than 50 fold selective for uPA over all but one of the enzymes tested. Selectivity against trypsin is only 3- to 4fold); mexiletine (IC50 value above 1 mM, crystallographic data)
IC50: 0.000072 mM for 4-(2-aminoethoxy)-N-(3-chloro-2-ethoxy-5-piperidin-1-ylphenyl)-3,5-dimethylbenzamide
Crystal structure: in complex with inhibitors mexiletine and 4-(2-aminoethoxy)-N-(3-chloro-2-ethoxy-5-piperidin-1-ylphenyl)-3,5-dimethylbenzamide

Armstead, W.M.; Christine, A.J.; Higazi, A.A.; Cines, D.B. Urokinase plasminogen activator impairs SNP and PGE2 cerebrovasodilation after brain injury through activation of LRP and ERK MAPK (2008), J. Neurotrauma, 25, 1375-1381.
Organisms: Sus scrofa
Source tissue: brain (induction of lateral fluid percussion brain injury results in up-regulation of uPA and ERK mitogen-activated protein kinase. uPA contributes to the impairment of sodium nitroprusside and PGE2-mediated cerebrovasodilatation through activation of low-density lipoprotein receptor and ERK mitogen-activated protein kinase)
Application: medicine (induction of lateral fluid percussion brain injury results in up-regulation of uPA and ERK mitogen-activated protein kinase. uPA contributes to the impairment of sodium nitroprusside and PGE2-mediated cerebrovasodilatation through activation of low-density lipoprotein receptor and ERK mitogen-activated protein kinase)

Hashizume, H.; Kamio, N.; Nakao, S.; Matsushima, K.; Sugiya, H. Protein kinase C synergistically stimulates tumor necrosis factor-alpha-induced secretion of urokinase-type plasminogen activator in human dental pulp cells (2008), J. Physiol. Sci., 58, 83-86.
Organisms: Homo sapiens
Activators (+): phorbol 12-myristate 13-acetate (stimulation of dental pulp cells by tumor necrosis factor-alpha results in increased uPA activity. Tumor necrosis factor-alpha-induced PA release is enhanced in the presence of phorbol 12-myristate 13-acetate); tumor necrosis factor-alpha (stimulation of dental pulp cells results in increased uPA activity. Tumor necrosis factor-alpha-induced PA release is enhanced in the presence of phorbol 12-myristate 13-acetate)
Source tissue: dental pulp

Plekhanova, O.; Berk, B.C.; Bashtrykov, P.; Brooks, A.I.; Tkachuk, V.; Parfyonova, Y. Oligonucleotide microarrays reveal regulated genes related to inward arterial remodeling induced by urokinase plasminogen activator (2008), J. Vasc. Res., 46, 177-187.
Organisms: Rattus norvegicus
Source tissue: carotid artery (standard model of the balloon catheter injury of the carotid. Periadventitial application of recombinant uPA significantly reduces lumen size and vessel area encompassed by the external lamina both 1 and 4 days after treatment.In fallatory cells accumulate in the arterial adventitia at both 1 and 4 days after uPA treatment. Four days after injury in uPA-treated arteries, 3 proinflammatory and 2 oxidation-related genes are differentially expressed)
Application: medicine (uPA promotes inward arterial remodeling by regulating oxidative stress and inflammation after arterial injury)

Dong, Z.; Saliganan, A.D.; Meng, H.; Nabha, S.M.; Sabbota, A.L.; Sheng, S.; Bonfil, R.D.; Cher, M.L. Prostate cancer cell-derived urokinase-type plasminogen activator contributes to intraosseous tumor growth and bone turnover (2008), Neoplasia, 10, 439-449.
Organisms: Homo sapiens
Source tissue: PC-3 cell (in a severe combined immunodeficient-human mouse model, PC-3 cells are the major source of uPA in the experimental bone tumor. Injection of uPA-silenced PC-3 cells in bone xenografts results in significant reduction of bone tumor burdens and protection of trabecular bones from destruction. The suppressed tumor growth is associated with the level of uPA expression but not with its activity. An increase in the expression of PAI-1, the endogenous uPA inhibitor, is found during in vitro tumor-stromal interactions. Up-regulation of PAI-1 in bone stromal cells and preosteoclasts/osteoblasts is due to soluble factor(s) released by PC cells, and the enhanced PAI-1 expression in turn stimulated PC cell migration)
Application: medicine (in a severe combined immunodeficient-human mouse model, PC-3 cells are the major source of uPA in the experimental bone tumor. Injection of uPA-silenced PC-3 cells in bone xenografts results in significant reduction of bone tumor burdens and protection of trabecular bones from destruction. The suppressed tumor growth is associated with the level of uPA expression but not with its activity. An increase in the expression of PAI-1, the endogenous uPA inhibitor, is found during in vitro tumor-stromal interactions. Up-regulation of PAI-1 in bone stromal cells and preosteoclasts/osteoblasts is due to soluble factor(s) released by PC cells, and the enhanced PAI-1 expression in turn stimulated PC cell migration)

Patel, T.H.; Sprague, S.; Lai, Q.; Jimenez, D.F.; Barone, C.M.; Ding, Y. Blood brain barrier (BBB) dysfunction associated with increased expression of tissue and urokinase plasminogen activators following peripheral thermal injury (2008), Neurosci. Lett., 444, 222-226.
Organisms: Rattus norvegicus
Source tissue: brain (brain tissue of thermally injured rats displays an increase in the brain water content and the presence of Evans blue, temporally associated with an increased expression of endogenous tPA and uPA. Peripheral thermal injury does induce an increase in the permeability of the blood brain barrier)
Application: medicine (brain tissue of thermally injured rats displays an increase in the brain water content and the presence of Evans blue, temporally associated with an increased expression of endogenous tPA and uPA. Peripheral thermal injury does induce an increase in the permeability of the blood brain barrier)

Naruse, K.; Lash, G.E.; Bulmer, J.N.; Innes, B.A.; Otun, H.A.; Searle, R.F.; Robson, S.C. The urokinase plasminogen activator (uPA) system in uterine natural killer cells in the placental bed during early pregnancy (2009), Placenta, 30, 398-404.
Organisms: Homo sapiens
Natural substrates and products: uterine natural killer cells may regulate extravillous trophoblast invasion and spiral artery remodeling via the uPA system
Source tissue: natural killer cell (uPA localizes strongly to natural killer cells of the placental bed, especially at 8-10 weeks of gestation. uPA activity is similar in uterine natural killer cell culture supernatant compared with total unseparated decidual cells. uPA receptor in uterine natural killer cell lysates is significantly stronger than in total decidual cell lysates. Inhibitors PAI-1 and PAI-2 are not detected in uterine natural killer cell culture supernatants); placenta (uPA localizes strongly to natural killer cells of the placental bed, especially at 8-10 weeks of gestation. uPA activity is similar in uterine natural killer cell culture supernatant compared with total unseparated decidual cells. uPA receptor in uterine natural killer cell lysates is significantly stronger than in total decidual cell lysates. Inhibitors PAI-1 and PAI-2 are not detected in uterine natural killer cell culture supernatants)

Papanikolaou, T.; Amiridis, G.S.; Dimitriadis, I.; Vainas, E.; Rekkas, C.A. Effect of plasmin, plasminogen activators and a plasmin inhibitor on bovine in vitro embryo production (2008), Reprod. Fertil. Dev., 20, 320-327.
Organisms: Bos taurus
Source tissue: commercial preparation
Application: agriculture (effect of urokinase-type plasminogen activator on in vitro embryo production. Urokinase-type plasminogen activator added to the 18 h in vitro maturation medium significantly increases embryo development rates)

Gutova, M.; Najbauer, J.; Frank, R.T.; Kendall, S.E.; Gevorgyan, A.; Metz, M.Z.; Guevorkian, M.; Edmiston, M.; Zhao, D.; Glackin, C.A.; Kim, S.U.; Aboody, K.S. Urokinase plasminogen activator and urokinase plasminogen activator receptor mediate human stem cell tropism to malignant solid tumors (2008), Stem Cells, 26, 1406-1413.
Organisms: Homo sapiens
Source tissue: Colo-320 cell; HB1.F3 cell (human recombinant uPA induces stem cell migration. Retrovirus-mediated overexpression of uPA and uPA receptor in neuroblastoma NB-1691 cells induced robust migration of stem cells toward NB-1691 cell-conditioned media, compared with media derived from wild-type NB-1691 cells. Depletion of uPA from PC-3 prostate cancer cell-conditioned medium blocks stem cell migration); lung cancer cell line (human lung cancer cell line H1415, activation of uPA and uPA receptor in malignant solid tumors augments neural and mesenchymal stem cell tropism. Expression levels of uPA receptor on human solid tumor cell linescorrelates with levels of uPA and soluble uPA receptor in tumor cell-conditioned media); MCF-7 cell; MDA-MB-231 cell; NB-1691 cell (retrovirus-mediated overexpression of uPA and uPA receptor in neuroblastoma NB-1691 cells induced robust migration of stem cells toward NB-1691 cell-conditioned media, compared with media derived from wild-type NB-1691 cells); NCI-H1915 cell (activation of uPA and uPA receptor in malignant solid tumors augments neural and mesenchymal stem cell tropism. Expression levels of uPA receptor on human solid tumor cell lines correlates with levels of uPA and soluble uPA receptor in tumor cell-conditioned media); NCI-H211 cell (activation of uPA and uPA receptor in malignant solid tumors augments neural and mesenchymal stem cell tropism. Expression levels of uPA receptor on human solid tumor cell lines correlates with levels of uPA and soluble uPA receptor in tumor cell-conditioned media); PC-3 cell (activation of uPA and uPA receptor in malignant solid tumors augments neural and mesenchymal stem cell tropism. Expression levels of uPA receptor on human solid tumor cell lines correlates with levels of uPA and soluble uPA receptor in tumor cell-conditioned media. Depletion of uPA from PC-3 prostate cancer cell-conditioned medium blocks stem cell migration); SK-N-AS cell (activation of uPA and uPA receptor in malignant solid tumors augments neural and mesenchymal stem cell tropism. Expression levels of uPA receptor on human solid tumor cell lines correlates with levels of uPA and soluble uPA receptor in tumor cell-conditioned media); U-251 MG cell (activation of uPA and uPA receptor in malignant solid tumors augments neural and mesenchymal stem cell tropism. Expression levels of uPA receptor on human solid tumor cell lines correlates with levels of uPA and soluble uPA receptor in tumor cell-conditioned media)
Application: medicine (in cancer cell, expression of uPA and uPA receptor underlies a mechanism of stem cell tropism to malignant tumors)

Zhou, H.; Wu, X.; Lu, X.; Chen, G.; Ye, X.; Huang, J. Evaluation of plasma urokinase-type plasminogen activator and urokinase-type plasminogen-activator receptor in patients with acute and chronic hepatitis B (2009), Thromb. Res., 123, 537-542.
Organisms: Homo sapiens
Application: medicine (the levels of uPA and uPA receptor in patients with acute or chronic hepatitis B significantly exceeds those in healthy controls. Patients with severe chronic hepatitis B have significantly higher levels of uPA and uPA receptor than those with moderate and mild chronic disease and those with acute hepatitis B. The plasma uPA and uPA receptor levels markedly increase in the acute stage and dramatically decrease in the remission stage, but in all stages levels exceede those in healthy subjects. The concentration of plasma uPA receptor is positively correlated with prothrombin and total bilirubin)

Lee, K.H.; Choi, E.Y.; Hyun, M.S.; Eun, J.R.; Jang, B.I.; Kim, T.N.; Lee, H.J.; Lee, D.S.; Yun, S.S.; Kim, H.J.; Kim, J.H.; Kim, J.R. Cellular mechanisms of hepatocyte growth factor-mediated urokinase plasminogen activator secretion by MAPK signaling in hepatocellular carcinoma (2008), Tumori, 94, 523-530.
Organisms: Homo sapiens
Activators (+): SB 203580 (pretreatment of Hep-G2 cells with SB 203580 increases hepatocyte growth factor-mediated uPA secretion by 50-60%)
Inhibitors (-): stable expression of dominant-negative MEK-1 in Hep-G2 cells decreases S hepatocyte growth factor-mediated uPA secretion; PD 098059 (hepatocyte growth factor-mediated uPA secretion by Hep-G2 cells is reduced with increasing concentrations of PD 098059)
Source tissue: HEP-3B cell; Hep-G2 cell

Radha, K.S.; Madhyastha, H.K.; Nakajima, Y.; Omura, S.; Maruyama, M. Emodin upregulates urokinase plasminogen activator, plasminogen activator inhibitor-1 and promotes wound healing in human fibroblasts (2008), Vascul. Pharmacol., 48, 184-190.
Organisms: Homo sapiens
Activators (+): 1,3,8-trihydroxy-6-methylanthraquinone (i.e. emodin, an active compound of aloe. Emodin increases the fibrinolytic activity of fibroblast cells in a dose-dependent manner, linked to increased uPA activity and uPA gene up-regulation. Emodin also induces up-regulation of uPA inhibitor PAI-1. Up-regulations are independent of emodin's effect on nuclear factor kappaB. The effect on the uPA system may be via generation of reactive oxygen species)
Source tissue: TIG-3-20 cell (fibroblast cell)

van Zoelen, M.A.; Florquin, S.; de Beer, R.; Pater, J.M.; Verstege, M.I.; Meijers, J.C.; van der Poll, T. Urokinase plasminogen activator receptor-deficient mice demonstrate reduced hyperoxia-induced lung injury (2009), Am. J. Pathol., 174, 2182-2189.
Organisms: Mus musculus, Mus musculus C57BL/6
Function: malfunction (urokinase plasminogen activator receptor, uPAR, deficient mice show reduced neutrophil recruitment and less severe lung injury during hyperoxia compared to wild-type mice, uPAR deficiency diminishes KC and IL-6 release and enhances activation of pulmonary coagulation, overview) [Mus musculus]
Source tissue: lung [Mus musculus]

Kiessling, J.W.; Cines, D.B.; Higazi, A.A.; Armstead, W.M. Inhibition of integrin alphavbeta3 prevents urokinase plasminogen activator-mediated impairment of cerebrovasodilation after cerebral hypoxia/ischemia (2009), Am. J. Physiol. Heart Circ. Physiol., 296, H862-H867.
Organisms: Sus scrofa
Function: malfunction (urokinase plasminogen activator mediates impairment of hypercapnic and hypotensive cerebrovasodilation and pial artery dilation after cerebral hypoxia/ischemia, which is prevented by inhibition of integrin alphanubeta3, overview. Inhibition of uPA and integrin signaling may preserve cerebrohemodynamic control after hypoxia/ischemia)
Subunits: monomer (1 * 50000, recombinant uPA, SDS-PAGE)
Molecular weight: 50000 Da (recombinant uPA, native PAGE)
Cloning: expression in S2 cells
Purification: recombinant uPA from S2 cells by immunoaffinity chromatography

Kuramoto, E.; Nishiuma, T.; Kobayashi, K.; Yamamoto, M.; Kono, Y.; Funada, Y.; Kotani, Y.; Sisson, T.; Simon, R.; Nishimura, Y. Inhalation of urokinase-type plasminogen activator reduces airway remodeling in a murine asthma model (2009), Am. J. Physiol. Lung Cell Mol. Physiol., 296, L337-L346.
Organisms: Mus musculus, Mus musculus C57/BL6J
Natural substrates and products: inhalation of urokinase-type plasminogen activator reduces airway remodeling in a murine asthma model, overview. The uPA/plasmin system participates in pericellular proteolysis and is capable of directly degrading matrix components, activating latent proteinases, and activating growth factors [Mus musculus, Mus musculus C57/BL6J]; plasminogen + H2O -> plasmin + ? [Mus musculus, Mus musculus C57/BL6J]
Activators (+): increased plasminogen activator activity in the lung by administering exogenous uPA or by using mice genetically deficient in the uPA inhibitor plasminogen activator inhibitor-1, PAI-1 [Mus musculus]
Inhibitors (-): plasminogen activator inhibitor-1 (an endogenous inhibitor protein, i.e. PAI-1) [Mus musculus]
Source tissue: epithelial cell [Mus musculus]; fibroblast [Mus musculus]; lung (asthma model mice) [Mus musculus]; uPA expression analysis in lung, overview [Mus musculus]

Uchiba, M.; Imamura, T.; Hata, H.; Tatetsu, H.; Yonemura, Y.; Ueda, M.; Wada, Y.; Mitsuya, H.; Ando, Y. Excessive fibrinolysis in AL-amyloidosis is induced by urokinae-type plasminogen activator from bone marrow plasma cells (2009), Amyloid, 16, 89-93.
Organisms: Homo sapiens
Function: malfunction (excessive fibrinolysis in monoclonal antibody light chain-amyloidosis is induced by urokinae-type plasminogen activator from bone marrow plasma cells, uPA expression analysis, overview); physiological function (uPA is an important activator of fibrinolytic system)
Source tissue: bone marrow (plasma cell)

Gao, Q.; Fu, G.; Huang, G.; Lian, X.; Yu, J.; Yang, T. Relationship between urokinase plasminogen activator receptor (uPAR) and the invasion of human prenatal hair follicle (2009), Arch. Dermatol. Res., 302, 409-418.
Organisms: Homo sapiens
Natural substrates and products: plasminogen + H2O -> plasmin + ? (activation)
Activators (+): binding of uPA to uPA receptor increases the catalytic efficiency by enhancing its activation by plasmin or other enzymes. uPAR promotes the invasive migration of hair follicles synergizing in manner dependent and independent of uPA during human prenatal morphogenesis
Function: malfunction (overexpression of uPAR promotes the invasive migration of hair follicle into the dermis in an uPA-dependent and an uPA-independent, ERK-dependent manner during human prenatal development); physiological function (uPA is a potent catalyst of extracellular proteolysis and manifests this action through the conversion of plasminogen into plasmin, which has a range of specificities)
Source tissue: epithelial cell (outermost epithelial cells of the hair follicle); hair follicle (uPAR is overexpressed in outer root sheath and interfollicle epidermis, and expressed in the outermost epithelial cells of the hair follicle and the basal keratinocytes of epidermis, the expression decreases with the development of the hair follicle); keratinocyte (basal keratinocytes of epidermis at the hair follicle. Expression of uPA and uPA receptor is selectively induced at the very tip of the leading edge of the keratinocytes); uPA and uPA receptor are expressed during invasive migration of the hair follicle, not under normal circumstances. uPAR promotes the invasive migration of hair follicles synergizing in manner dependent and independent of uPA during human prenatal morphogenesis; skin (basal keratinocytes of epidermis)
Variants: overexpression of the urokinase-type plasminogen activator N-terminal fragment, uPA ATF, inhibits the combination of uPA receptor and uPA competitively, and the cell invasive migration

Yang, H.; Choi, H.J.; Park, S.H.; Kim, J.S.; Moon, Y. Macrophage inhibitory cytokine-1 (MIC-1) and subsequent urokinase-type plasminogen activator mediate cell death responses by ribotoxic anisomycin in HCT-116 colon cancer cells (2009), Biochem. Pharmacol., 78, 1205-1213.
Organisms: Homo sapiens
Expression: up-regulated (macrophage inhibitory cytokine-1, MIC-1, is a critical inducer of apoptosis-related gene products such as activated urokinetype plasminogen activator, PLAU, and PLAU receptor, uPAR. Ribotoxic stress agent anisomycin induces MIC-1 gene expression. Gene expression of apoptosis-mediator MIC-1 is enhanced by activating transcription factor 3, ATF-3, via the p38 MAP kinase signaling pathway, and both promoter activity and mRNA stability of MIC-1 gene are up-regulated by ribotoxic anisomycin via the p38 MAP kinase signaling pathway)
Source tissue: colon carcinoma cell; HCT-116 cell

Boetkjaer, K.A.; Byszuk, A.A.; Andersen, L.M.; Christensen, A.; Andreasen, P.A.; Blouse, G.E. Nonproteolytic induction of catalytic activity into the single-chain form of urokinase-type plasminogen activator by dipeptides (2009), Biochemistry, 48, 9606-9617.
Organisms: Homo sapiens
Natural substrates and products: plasminogen + H2O -> plasmin + ?
Substrates and products: pyroGlu-Gly-Arg-4-nitroanilide + H2O -> pyroGlu-Gly-Arg + 4-nitroaniline (i.e. S-2444, a chromogenic substrate)
Activators (+): Ile-Ile (an Ile-Ile or Ile-Val dipeptide can induce limited enzyme activity in the single-chain zymogen form of uPA or its K158A variant, which cannot be activated proteolytically); Ile-Val (an Ile-Ile or Ile-Val dipeptide can induce limited enzyme activity in the single-chain zymogen form of uPA or its K158A variant, which cannot be activated proteolytically); the enzyme is initially synthesized as single-chain proenzyme with an activity that is many orders of magnitude lower than those of the mature enzyme. Proteolytic cleavage of an exposed loop liberates a new amino terminus that inserts into a hydrophobic pocket and forms a stabilizing salt bridge with a ubiquitously conserved aspartate residue, resulting in a conformational change organizing the mature oxyanion hole
Inhibitors (-): 4-aminobenzamidine (competitive, no inhibition of the pro-uPA); amiloride (competitive, no inhibition of the pro-uPA); Glu-Gly-Arg-chloromethyl ketone; plasminogen activator inhibitor-1 (i.e. PAI-1, recombinantly expressed with an N-terminal His6-tag and purified from Escherichia coli cells, labeled with N,N0-dimethyl-N-(iodoacetyl)-N0-(7-nitrobenz-2-oxa-1,3-diazol-4-yl)ethylenediamine, i.e. P9-NBD-labeled PAI-1. Slow formation of a covalent serpin-protease complex between single-chain uPA and PAI-1 is significantly accelerated in the presence of specific dipeptide sequences); upain-1 (competitive, no inhibition of the pro-uPA)
Ki: kinetic effects of dipeptides on the inhibition of single-chain uPA and two-chain uPA, overview. Stopped-flow kinetics of P9-NBD-labeled PAI-1, 25°C, overview; 0.0022 mM for upain-1 (pH 7.4, 37°C, mature uPA); 0.005 mM for amiloride (pH 7.4, 37°C, mature uPA); 0.0395 mM for 4-aminobenzamidine (pH 7.4, 37°C, mature uPA)
KM: kinetic effects of dipeptides on the catalytic activity of single-chain uPA and two-chain uPA toward the chromogenic substrate S-2444, overview; 0.1 mM for pyroGlu-Gly-Arg-4-nitroanilide (pH 7.4, 37°C, pro-uPA); 0.13 mM for pyroGlu-Gly-Arg-4-nitroanilide (pH 7.4, 37°C, mature uPA)
kcat: 0.73 s-1 for pyroGlu-Gly-Arg-4-nitroanilide (pH 7.4, 37°C, pro-uPA); 773 s-1 for pyroGlu-Gly-Arg-4-nitroanilide (pH 7.4, 37°C, mature uPA)
kcat/KM: 0.12 mM-1 s-1 for pyroGlu-Gly-Arg-4-nitroanilide (pH 7.4, 37°C, pro-uPA); 99 mM-1 s-1 for pyroGlu-Gly-Arg-4-nitroanilide (pH 7.4, 37°C, mature uPA)
Source tissue: commercial preparation (recombinant two-chain and single-chain enzyme)
Post-translational modification: proteolytic modification (the enzyme is initially synthesized as single-chain proenzyme with an activity that is many orders of magnitude lower than those of the mature enzyme. Proteolytic cleavage of an exposed loop liberates a new amino terminus that inserts into a hydrophobic pocket and forms a stabilizing salt bridge with a ubiquitously conserved aspartate residue, resulting in a conformational change organizing the mature oxyanion hole)
pH optimum: 7.4 (assay at)
Temperature optimum: 37 °C (assay at)

West, C.W.; Adler, M.; Arnaiz, D.; Chen, D.; Chu, K.; Gualtieri, G.; Ho, E.; Huwe, C.; Light, D.; Phillips, G.; Pulk, R.; Sukovich, D.; Whitlow, M.; Yuan, S.; Bryant, J. Identification of orally bioavailable, non-amidine inhibitors of urokinase plasminogen activator (uPA) (2009), Bioorg. Med. Chem. Lett., 19, 5712-5715.
Organisms: Homo sapiens
Inhibitors (-): 1-[3'-([3,5-difluoro-6-[5-methyl-2-(1H-tetrazol-1-yl)phenoxy]pyridin-2-yl]oxy)biphenyl-3-yl]methanamine; 2-([6-[(3'-carbamimidoylbiphenyl-3-yl)oxy]-3,5-difluoro-4-methylpyridin-2-yl]oxy)-4-(dimethylamino)benzoic acid; 2-[(6-[[3',5-bis(aminomethyl)biphenyl-3-yl]oxy]-3,5-difluoropyridin-2-yl)oxy]-4-methylbenzoic acid; 2-[(6-[[3'-(aminomethyl)-5-hydroxybiphenyl-3-yl]oxy]-3,5-difluoropyridin-2-yl)oxy]-4-methylbenzoic acid; 2-[(6-[[3'-(aminomethyl)biphenyl-3-yl]oxy]-3,5-difluoropyridin-2-yl)oxy]-3-methylbenzoic acid; 2-[(6-[[3'-(aminomethyl)biphenyl-3-yl]oxy]-3,5-difluoropyridin-2-yl)oxy]-4-(dimethylamino)benzoic acid; 2-[(6-[[3'-(aminomethyl)biphenyl-3-yl]oxy]-3,5-difluoropyridin-2-yl)oxy]-4-(propan-2-yl)benzoic acid; 2-[(6-[[3'-(aminomethyl)biphenyl-3-yl]oxy]-3,5-difluoropyridin-2-yl)oxy]-4-methoxybenzoic acid; 2-[(6-[[3'-(aminomethyl)biphenyl-3-yl]oxy]-3,5-difluoropyridin-2-yl)oxy]-4-methylbenzoic acid; 2-[(6-[[3'-(aminomethyl)biphenyl-3-yl]oxy]-3,5-difluoropyridin-2-yl)oxy]-4-nitrobenzoic acid; 2-[(6-[[3'-(aminomethyl)biphenyl-3-yl]oxy]-3,5-difluoropyridin-2-yl)oxy]-5-methylbenzoic acid; 2-[(6-[[3'-(aminomethyl)biphenyl-3-yl]oxy]-3,5-difluoropyridin-2-yl)oxy]-6-methylbenzoic acid; 2-[(6-[[3'-(aminomethyl)biphenyl-3-yl]oxy]-3,5-difluoropyridin-2-yl)oxy]benzoic acid; 2-[(6-[[3'-(aminomethyl)biphenyl-3-yl]oxy]-4-[3-(dimethylamino)pyrrolidin-1-yl]-3,5-difluoropyridin-2-yl)oxy]-4-(dimethylamino)benzoic acid; 2-[(6-[[3'-(aminomethyl)biphenyl-3-yl]oxy]-4-[[2-(dimethylamino)ethyl](methyl)amino]-3,5-difluoropyridin-2-yl)oxy]-4-(dimethylamino)benzoic acid; 2-[(6-[[4'-(aminomethyl)biphenyl-3-yl]oxy]-3,5-difluoropyridin-2-yl)oxy]-4-(dimethylamino)benzoic acid; 2-[(6-[[4-amino-3'-(aminomethyl)biphenyl-3-yl]oxy]-3,5-difluoropyridin-2-yl)oxy]-4-methylbenzoic acid; 2-[(6-[[5-amino-3'-(aminomethyl)biphenyl-3-yl]oxy]-3,5-difluoropyridin-2-yl)oxy]-4-methylbenzoic acid; 2-[(6-[[5-amino-3'-(aminomethyl)biphenyl-3-yl]oxy]-4-[3-(dimethylamino)pyrrolidin-1-yl]-3,5-difluoropyridin-2-yl)oxy]-4-methylbenzoic acid; 2-[(6-[[6-amino-3'-(aminomethyl)biphenyl-3-yl]oxy]-3,5-difluoropyridin-2-yl)oxy]-4-methylbenzoic acid; 2-[[3,5-difluoro-6-([3'-[(methylamino)methyl]biphenyl-3-yl]oxy)pyridin-2-yl]oxy]-4-(dimethylamino)benzoic acid; 2-[[6-[[3'-(aminomethyl)biphenyl-3-yl]oxy]-3,5-difluoro-4-(methylamino)pyridin-2-yl]oxy]-4-(dimethylamino)benzoic acid; 2-[[6-[[3'-(aminomethyl)biphenyl-3-yl]oxy]-3,5-difluoro-4-(morpholin-4-yl)pyridin-2-yl]oxy]-4-(dimethylamino)benzoic acid; 2-[[6-[[3'-(aminomethyl)biphenyl-3-yl]oxy]-3,5-difluoro-4-(piperazin-1-yl)pyridin-2-yl]oxy]-4-(dimethylamino)benzoic acid; 2-[[6-[[3'-(aminomethyl)biphenyl-3-yl]oxy]-4-(dimethylamino)-3,5-difluoropyridin-2-yl]oxy]-4-(dimethylamino)benzoic acid; 3-[(6-[[3'-(aminomethyl)biphenyl-3-yl]oxy]-3,5-difluoropyridin-2-yl)oxy]benzoic acid; 3-[2-[(6-[[3'-(aminomethyl)biphenyl-3-yl]oxy]-3,5-difluoropyridin-2-yl)oxy]phenyl]propanoic acid; 4-(dimethylamino)-2-[[6-([3'-[(dimethylamino)methyl]biphenyl-3-yl]oxy)-3,5-difluoropyridin-2-yl]oxy]benzoic acid; 4-[(6-[[3'-(aminomethyl)biphenyl-3-yl]oxy]-3,5-difluoropyridin-2-yl)oxy]benzoic acid; identification of potent, selective, and orally bioavailable non-amidine uPA inhibitors, binding in the S1 pocket, overview; [2-[(6-[[3'-(aminomethyl)biphenyl-3-yl]oxy]-3,5-difluoropyridin-2-yl)oxy]phenyl]acetic acid
IC50: 0.000015 mM for 2-[(6-[[5-amino-3'-(aminomethyl)biphenyl-3-yl]oxy]-4-[3-(dimethylamino)pyrrolidin-1-yl]-3,5-difluoropyridin-2-yl)oxy]-4-methylbenzoic acid (pH not specified in the publication, temperature not specified in the publication); 0.000023 mM for 2-[(6-[[3'-(aminomethyl)-5-hydroxybiphenyl-3-yl]oxy]-3,5-difluoropyridin-2-yl)oxy]-4-methylbenzoic acid (pH not specified in the publication, temperature not specified in the publication); 0.000025 mM for 2-[(6-[[3'-(aminomethyl)biphenyl-3-yl]oxy]-4-[3-(dimethylamino)pyrrolidin-1-yl]-3,5-difluoropyridin-2-yl)oxy]-4-(dimethylamino)benzoic acid (pH not specified in the publication, temperature not specified in the publication); 0.000039 mM for 2-[(6-[[5-amino-3'-(aminomethyl)biphenyl-3-yl]oxy]-3,5-difluoropyridin-2-yl)oxy]-4-methylbenzoic acid (pH not specified in the publication, temperature not specified in the publication); 0.000065 mM for 2-[[6-[[3'-(aminomethyl)biphenyl-3-yl]oxy]-3,5-difluoro-4-(piperazin-1-yl)pyridin-2-yl]oxy]-4-(dimethylamino)benzoic acid (pH not specified in the publication, temperature not specified in the publication); 0.000089 mM for 2-[(6-[[4-amino-3'-(aminomethyl)biphenyl-3-yl]oxy]-3,5-difluoropyridin-2-yl)oxy]-4-methylbenzoic acid (pH not specified in the publication, temperature not specified in the publication); 0.000098 mM for 2-([6-[(3'-carbamimidoylbiphenyl-3-yl)oxy]-3,5-difluoro-4-methylpyridin-2-yl]oxy)-4-(dimethylamino)benzoic acid (pH not specified in the publication, temperature not specified in the publication); 0.0001 mM for 2-[(6-[[3'-(aminomethyl)biphenyl-3-yl]oxy]-4-[[2-(dimethylamino)ethyl](methyl)amino]-3,5-difluoropyridin-2-yl)oxy]-4-(dimethylamino)benzoic acid (pH not specified in the publication, temperature not specified in the publication); 0.00013 mM for 2-[[6-[[3'-(aminomethyl)biphenyl-3-yl]oxy]-3,5-difluoro-4-(methylamino)pyridin-2-yl]oxy]-4-(dimethylamino)benzoic acid (pH not specified in the publication, temperature not specified in the publication); 0.00022 mM for 2-[(6-[[3'-(aminomethyl)biphenyl-3-yl]oxy]-3,5-difluoropyridin-2-yl)oxy]-4-methoxybenzoic acid (pH not specified in the publication, temperature not specified in the publication); 0.00024 mM for 2-[(6-[[3'-(aminomethyl)biphenyl-3-yl]oxy]-3,5-difluoropyridin-2-yl)oxy]-4-methylbenzoic acid (pH not specified in the publication, temperature not specified in the publication); 0.00053 mM for 2-[[6-[[3'-(aminomethyl)biphenyl-3-yl]oxy]-4-(dimethylamino)-3,5-difluoropyridin-2-yl]oxy]-4-(dimethylamino)benzoic acid (pH not specified in the publication, temperature not specified in the publication); 0.00054 mM for 2-[(6-[[3'-(aminomethyl)biphenyl-3-yl]oxy]-3,5-difluoropyridin-2-yl)oxy]-3-methylbenzoic acid (pH not specified in the publication, temperature not specified in the publication); 0.00068 mM for 2-[(6-[[3'-(aminomethyl)biphenyl-3-yl]oxy]-3,5-difluoropyridin-2-yl)oxy]-4-(propan-2-yl)benzoic acid (pH not specified in the publication, temperature not specified in the publication); 0.00084 mM for 2-[(6-[[3'-(aminomethyl)biphenyl-3-yl]oxy]-3,5-difluoropyridin-2-yl)oxy]benzoic acid (pH not specified in the publication, temperature not specified in the publication); 0.0009 mM for 2-[[6-[[3'-(aminomethyl)biphenyl-3-yl]oxy]-3,5-difluoro-4-(morpholin-4-yl)pyridin-2-yl]oxy]-4-(dimethylamino)benzoic acid (pH not specified in the publication, temperature not specified in the publication); 0.0013 mM for 2-[(6-[[3'-(aminomethyl)biphenyl-3-yl]oxy]-3,5-difluoropyridin-2-yl)oxy]-4-nitrobenzoic acid (pH not specified in the publication, temperature not specified in the publication); 0.0027 mM for 2-[(6-[[3',5-bis(aminomethyl)biphenyl-3-yl]oxy]-3,5-difluoropyridin-2-yl)oxy]-4-methylbenzoic acid (pH not specified in the publication, temperature not specified in the publication); 0.0035 mM for 2-[(6-[[3'-(aminomethyl)biphenyl-3-yl]oxy]-3,5-difluoropyridin-2-yl)oxy]-5-methylbenzoic acid (pH not specified in the publication, temperature not specified in the publication); 0.0081 mM for [2-[(6-[[3'-(aminomethyl)biphenyl-3-yl]oxy]-3,5-difluoropyridin-2-yl)oxy]phenyl]acetic acid (pH not specified in the publication, temperature not specified in the publication)
IC50: 0.013 mM for 1-[3'-([3,5-difluoro-6-[5-methyl-2-(1H-tetrazol-1-yl)phenoxy]pyridin-2-yl]oxy)biphenyl-3-yl]methanamine (pH not specified in the publication, temperature not specified in the publication); 0.02 mM for 3-[(6-[[3'-(aminomethyl)biphenyl-3-yl]oxy]-3,5-difluoropyridin-2-yl)oxy]benzoic acid (pH not specified in the publication, temperature not specified in the publication); 0.026 mM for 2-[(6-[[3'-(aminomethyl)biphenyl-3-yl]oxy]-3,5-difluoropyridin-2-yl)oxy]-6-methylbenzoic acid (pH not specified in the publication, temperature not specified in the publication); 0.03 mM for 2-[[3,5-difluoro-6-([3'-[(methylamino)methyl]biphenyl-3-yl]oxy)pyridin-2-yl]oxy]-4-(dimethylamino)benzoic acid (pH not specified in the publication, temperature not specified in the publication); 0.03 mM for 4-(dimethylamino)-2-[[6-([3'-[(dimethylamino)methyl]biphenyl-3-yl]oxy)-3,5-difluoropyridin-2-yl]oxy]benzoic acid (pH not specified in the publication, temperature not specified in the publication); 0.03 mM for 2-[(6-[[4'-(aminomethyl)biphenyl-3-yl]oxy]-3,5-difluoropyridin-2-yl)oxy]-4-(dimethylamino)benzoic acid (pH not specified in the publication, temperature not specified in the publication); 0.03 mM for 4-[(6-[[3'-(aminomethyl)biphenyl-3-yl]oxy]-3,5-difluoropyridin-2-yl)oxy]benzoic acid (pH not specified in the publication, temperature not specified in the publication); 0.03 mM for 3-[2-[(6-[[3'-(aminomethyl)biphenyl-3-yl]oxy]-3,5-difluoropyridin-2-yl)oxy]phenyl]propanoic acid (pH not specified in the publication, temperature not specified in the publication); 0.03 mM for 2-[(6-[[6-amino-3'-(aminomethyl)biphenyl-3-yl]oxy]-3,5-difluoropyridin-2-yl)oxy]-4-methylbenzoic acid (pH not specified in the publication, temperature not specified in the publication)

Enzyme: EC 3.4.21.73: u-Plasminogen activator.
Gueler 2008, Protein: mice model for kidney ischemia reperfusion injury and for acute kidney allograft rejection
Zhou 2009a, Protein: patients with acute and chronic hepatitis B
van Zoelen 2009, Protein: C57BL/6 mice [Mus musculus, Mus musculus C57BL/6]
van Zoelen 2009, Names used: Urokinase plasminogen activator [Mus musculus]
Kiessling 2009, Protein: piglets
Kiessling 2009, Names used: uPA; Urokinase plasminogen activator
Kuramoto 2009, Protein: C57BL/6J mice [Mus musculus, Mus musculus C57/BL6J]
Kuramoto 2009, Names used: uPA [Mus musculus]; Urokinase-type plasminogen activator [Mus musculus]
Uchiba 2009, Names used: uPA; Urokinase-type plasminogen activator
Gao 2009, Names used: uPA; Urokinase plasminogen activator
Yang 2009, Names used: PLAU; urokine-type plasminogen activator
Boetkjaer 2009, Names used: uPA; Urokinase-type plasminogen activator
West 2009, Names used: uPA; Urokinase plasminogen activator